Reaction: 100 GDP (MNXM1103285) + Mannose inositol phosphorylceramide ceramide 2 24C (yeast specific) (MNXM12210) = 100 GDP-alpha-D-mannose (MNXM1104188) + Inositol phosphorylceramide ceramide 2 24C (yeast specific) (MNXM11886)
Not balanced or not checked.
Compounds:
- GDP (MNXM1103285; chebi:58189), C10H12N5O11P2, charge -3, SMILES NC1=NC2=C(N=CN2[C@@H]2O[C@H](COP(=O)([O-])OP(=O)([O-])[O-])[C@@H](O)[C@H]2O)C(=O)N1
- Mannose inositol phosphorylceramide ceramide 2 24C (yeast specific) (MNXM12210; biggM:mipc224_SC)
- GDP-alpha-D-mannose (MNXM1104188; chebi:57527), C16H23N5O16P2, charge -2, SMILES NC1=NC2=C(N=CN2[C@@H]2O[C@H](COP(=O)([O-])OP(=O)([O-])O[C@H]3O[C@H](CO)[C@@H](O)[C@H](O)[C@@H]3O)[C@@H](O)[C@H]2O)C(=O)N1
- Inositol phosphorylceramide ceramide 2 24C (yeast specific) (MNXM11886; biggM:ipc224_SC)

The same reaction in each source database:
- BiGG: GDP C10H12N5O11P2 + H+ + 0.01 Mannose inositol phosphorylceramide  ceramide 2  24C   yeast specific C5400H10500N100O1700P100 = GDP-D-mannose + 0.01 Inositol phosphorylceramide  ceramide 2  24C   yeast specific C4800H9500N100O1200P100

Names: Mannose inositol phosphorylceramide synthase ceramide 2 24C (yeast specific)

Source identifiers: BiGG MIPCS224_SC
MetaNetX MNXR143233
